Retinoblastoma: concerning its initiation and treatment
Retinoblastoma: concerning its initiation and treatment. Chang Luo, et al. Int J Ophthalmol. 2013;6(3):397-401. PMC3693027, F1

A: Classical pathway of RB and G1/S transition. Small cell cycle inhibitors of the INK4 and CIP/KIP families inhibit the activity of Cyclin/Cdk complexes, which consequently maintain the activity of RB by preventing it from being phosphorylated. Unphosphorylated RB would bind E2F family proteins and block their activities as transfactors; B: Beyond the classical pathway, RB also controls the cell cycle by blocking the degradation of the p27 small cell cycle inhibitor.
